Organism: Homo sapiens

Regulation collected from pathway and interaction resources:
- CD80 (T-lymphocyte activation antigen CD80) activates [this gene product] [BioGRID, CellChatDB, CellPhoneDB, DIP, HINT, HPRD, ICELLNET, KEGG, KEGG-MEDICUS, LRdb, Lit-BM-17, NetPath, SPIKE, Wang, Wojtowicz2020, connectomeDB2020, iTALK; PMID 1847722, 23954143, 21530327, 2164219, 7964482, 15610849, 21982860, 7545666, 22437870, 21487479]
- ITK (Tyrosine-protein kinase ITK/TSK) activates [this gene product] [HINT, HPRD, HPRD-phos, PhosphoPoint, PhosphoSite, SIGNOR, Wang, iPTMnet, phosphoELM; PMID 7524075, 9317120, 15144186, 19901323, 8992971, 10586033, 15592455, 16094384, 8946678, 22936936]
- CD86 (T-lymphocyte activation antigen CD86) activates [this gene product] [Baccin2019, CellChatDB, CellPhoneDB, CellTalkDB, DIP, HPRD, ICELLNET, KEGG, KEGG-MEDICUS, LRdb, SPIKE, Wang, Wojtowicz2020, connectomeDB2020, iTALK; PMID 23954143, 21530327, 21931534, 11021528, 7513726, 18205792, 22437870, 21487479]
- LCK (Tyrosine-protein kinase Lck) activates [this gene product] [HPRD, PhosphoPoint, PhosphoSite, REACH, RLIMS-P, Reactome, SIGNOR, Wang, iPTMnet, phosphoELM; PMID 10430626, 16094384, 8992971, 22936936, 27460989, 7568038]
- ICOSLG (ICOS ligand) acts on [this gene product] [CellChatDB, Cellinker, ICELLNET, Wojtowicz2020, connectomeDB2020; PMID 32589946, 21530327, 23470321]
- CD247 (T-cell surface glycoprotein CD3 zeta chain) inhibits [this gene product] [HPRD, Wang; PMID 8760790]
- CD4 (T-cell surface glycoprotein CD4) activates [this gene product] [HPRD, Wang; PMID 7539755]
- FYN (Tyrosine-protein kinase Fyn) acts on [this gene product] [REACH, Reactome, iPTMnet; PMID 7568038]
- IL12A (Interleukin-12 subunit alpha) acts on [this gene product] [CellTalkDB, Cellinker, Fantom5, HPRD, Ramilowski2015, iTALK; PMID 7516408]
- Signalling regulators without a cited paper, each inhibits [this gene product]: B2M, CD3D, CD3E, CD8A, CD8B, FASLG, HLA-A [Wang]
- Signalling regulators without a cited paper, each activates [this gene product]: HLA-DRA, HLA-DRB1, IL2, PTEN, TGFB1 [Wang]; MBOAT7 [KEGG]
- NFKB1 complex induces transcription of [this gene product] [ExTRI, TRRUST; PMID 16365455, 1650350, 7486663]
- NFKB1+NFKB2 complex induces transcription of [this gene product] [ExTRI, TRRUST; PMID 16365455, 1650350, 7486663]
- NFKB1+REL complex induces transcription of [this gene product] [ExTRI, TRRUST; PMID 16365455, 1650350, 7486663]
- NFKB1+RELA complex induces transcription of [this gene product] [ExTRI, TRRUST; PMID 16365455, 1650350, 7486663]
- NFKB1+RELB complex induces transcription of [this gene product] [ExTRI, TRRUST; PMID 16365455, 1650350, 7486663]
- NFKB2 complex induces transcription of [this gene product] [ExTRI, TRRUST; PMID 16365455, 1650350, 7486663]
- NFKB2+REL complex induces transcription of [this gene product] [ExTRI, TRRUST; PMID 16365455, 1650350, 7486663]
- NFKB2+RELA complex induces transcription of [this gene product] [ExTRI, TRRUST; PMID 16365455, 1650350, 7486663]
- NFKB2+RELB complex induces transcription of [this gene product] [ExTRI, TRRUST; PMID 16365455, 1650350, 7486663]
- REL complex induces transcription of [this gene product] [ExTRI, TRRUST; PMID 16365455, 1650350, 7486663]
- RELA complex induces transcription of [this gene product] [ExTRI, TRRUST; PMID 16365455, 1650350, 7486663]
- RELA (Transcription factor p65) induces transcription of [this gene product] [ExTRI, TRRUST, DoRothEA confidence D; PMID 16365455, 21268019, 7623820]
- RELA+RELB complex induces transcription of [this gene product] [ExTRI, TRRUST; PMID 16365455, 1650350, 7486663]
- RELB complex induces transcription of [this gene product] [ExTRI, TRRUST; PMID 16365455, 1650350, 7486663]
- REL+RELA complex induces transcription of [this gene product] [ExTRI, TRRUST; PMID 16365455, 1650350, 7486663]
- REL+RELB complex induces transcription of [this gene product] [ExTRI, TRRUST; PMID 16365455, 1650350, 7486663]
- EGR1 (Early growth response protein 1) induces transcription of [this gene product] [ExTRI, RegNetwork, TRED, TRRUST, DoRothEA confidence A; PMID 10510368, 11342633]
- NFKB1 (Nuclear factor NF-kappa-B p105 subunit) induces transcription of [this gene product] [ExTRI, TRRUST, DoRothEA confidence D; PMID 16365455, 7905283]
- SP1 (Transcription factor Sp1) induces transcription of [this gene product] [ExTRI, RegNetwork, TRED, TRRUST, DoRothEA confidence A; PMID 10510368, 11342633]
- AR (Androgen receptor) regulates transcription of [this gene product] [HTRIdb; PMID 20610535]
- E2F4 (Transcription factor E2F4) regulates transcription of [this gene product] [HTRIdb; PMID 17531812]
- FOXP3 (Forkhead box protein P3) regulates transcription of [this gene product] [HTRIdb; PMID 20554955]
- PGR (Progesterone receptor) induces transcription of [this gene product] [HTRI, HTRIdb, DoRothEA confidence D; PMID 20034404]
- hsa-miR-145 targets the mRNA of [this gene product] [miRTarBase; PMID 24043548]
- Phosphorylation at Tyr191 by LCK [HPRD, KEA, PhosphoSite, REACH, RLIMS-P, Reactome, SIGNOR, phosphoELM; PMID 16094384, 8992971, 22936936, 27460989, 7568038]; ITK [HPRD, KEA, PhosphoSite, SIGNOR, phosphoELM; PMID 19901323, 8992971, 16094384, 22936936]
- Phosphorylation at Tyr206 by ITK [HPRD, KEA, PhosphoSite, SIGNOR, phosphoELM; PMID 8992971, 8946678]
- Phosphorylation at Tyr209 by ITK [HPRD, KEA, PhosphoSite, SIGNOR, phosphoELM; PMID 15144186, 19901323, 8992971, 15592455, 16094384, 8946678, 22936936]
- Phosphorylation at Tyr218 by ITK [HPRD, KEA, PhosphoSite, SIGNOR, phosphoELM; PMID 15144186, 8992971, 8946678]
- Binding partners, no direction known: [this gene product] [HINT, NetPath, SPIKE; PMID 35397202, 2164219, 8146197, 3159820]; DUSP14 [HPRD, Lit-BM-17; PMID 11123293]; GRAP2 [HINT, HPRD, Lit-BM-17, SPIKE, Wang; PMID 10820259, 24475931, 27927989]; NSF [HPRD, SPIKE; PMID 11680900]

Intercellular roles and location: adhesion, cell adhesion, cell surface, cell surface ligand, extracellular, intracellular, plasma membrane, plasma membrane transmembrane, receptor, transmembrane
SIGNOR pathways: Mitochondrial dynamics in T cell exhaustion; T cell activation
NetPath pathways: T Cell Receptor (TCR)
SignaLink pathways: T-cell receptor

Target: CD28
Identifier: P10747
Protein name: T-cell-specific surface glycoprotein CD28